Organism: Homo sapiens
Source: miRTarBase
Content: experimentally tested microRNA to target interactions; genes are those of the organism named

Weak evidence from HITS-CLIP, PMID 19536157 (2):
ADAMTS15 FBXL20

Weak evidence from HITS-CLIP, PMID 23313552 (2):
- ACBD5 (acyl-CoA binding domain containing 5)
- PER2 (period circadian regulator 2)

Weak evidence from HITS-CLIP, PMID 23824327 (8):
- CCDC90B (coiled-coil domain containing 90B)
- EID1 (EP300 interacting inhibitor of differentiation 1)
- FBXO25 (F-box protein 25)
- KLHL23 (kelch like family member 23)
- LINC02872 (long independently transcribed non-coding RNA 2872)
- PI4K2A (phosphatidylinositol 4-kinase type 2 alpha)
- RALGAPB (Ral GTPase activating protein non-catalytic subunit beta)
- TMEM50A (transmembrane protein 50A)

Weak evidence from HITS-CLIP, PMID 24906430 (1):
ABLIM1

Weak evidence from PAR-CLIP, PMID 20371350 (1):
- ATXN3 (ataxin 3)

Weak evidence from PAR-CLIP, PMID 21572407 (1):
- CASZ1 (castor zinc finger 1)

Weak evidence from PAR-CLIP, PMID 22012620 (3):
- B3GALT5 (beta-1,3-galactosyltransferase 5)
- DDX6 (DEAD-box helicase 6)
- PHF5A (PHD finger protein 5A)

Weak evidence from PAR-CLIP, PMID 22100165 (2):
PSG3, PSG11

Weak evidence from PAR-CLIP, PMID 23446348 (1):
PEX13

Weak evidence from PAR-CLIP, PMID 23592263 (5):
- RSRC2 (arginine and serine rich coiled-coil 2)
- REL (REL proto-oncogene, NF-kB subunit)
- UBN2 (ubinuclein 2)
- GNAS (GNAS complex locus)
- YWHAE (tyrosine 3-monooxygenase/tryptophan 5-monooxygenase activation protein epsilon)

Weak evidence from PAR-CLIP, PMID 24398324 (2):
- ODF2L (outer dense fiber of sperm tails 2 like)
- ORC4 (origin recognition complex subunit 4)

Weak evidence from PAR-CLIP, PMID 27292025 (1):
NFE2L1

microRNA: hsa-miR-4540
